KANSL1-AS1 (Homo sapiens): relations recorded in Comparative Toxicogenomics Database
Pathway Commons computed the links between genes from records about chemicals. Many just mean that two genes share a chemical or a treatment in the cited papers.

KANSL1-AS1 has its expression controlled by NOG [PMID 27188386].
KANSL1-AS1 is affected by Lactic Acid [PMID 30851411]; aflatoxin B1 [PMID 27153756]; bisphenol A [PMID 31715268]; cisplatin [PMID 27392435]; cyclosporin A [PMID 27989131]; dorsomorphin [PMID 27188386]; entinostat [PMID 26272509, 27188386]; nickel atom [PMID 24768652, 25583101]; propanal [PMID 26079696]; sunitinib [PMID 31533062]; valproic acid [PMID 23179753, 24935251, 25979313, 26272509, 27188386, 29154799]; vorinostat [PMID 27188386].